Possible Homo sapiens genes, matched automatically to the figure's text: TGFBR1, XIAP, SMAD5, SMAD1, ID3, ID1

Caption: BMP pathway
Paper: Inhibition of BMP and of TGFβ receptors downregulates expression of XIAP and TAK1 leading to lung cancer cell death. Dave J. Augeri, et al. Mol Cancer. 2016;15:27. PMC4822253, Scheme 1
Pathway figure: BMP pathway
